Patuletin (cpd07007) in ModelSEED biochemistry

formula C16H10O8, charge -2, mass 331.0; SMILES COc1c([O-])cc2oc(-c3ccc(O)c(O)c3)c([O-])c(=O)c2c1O; InChIKey JMIFIYIEXODVTO-UHFFFAOYSA-L

Synonyms: 6-methoxyquercetin; Quercetagetin 6-methyl ether; petuletin; quercetagetin 6-methyl ether

KEGG C10118; MetaCyc CPD-14907

Formed in:
- S-Adenosyl-L-methionine + Quercetagetin <=> S-Adenosyl-homocysteine + H+ + Patuletin (rxn44128)
Consumed in:
- UDP-glucose + Patuletin <=> UDP + 2-(3,4-dihydroxyphenyl)-3,5-dihydroxy-6-methoxy-4-oxo-4H-chromen-7-yl beta-D-glucopyranoside (rxn42696)
- S-Adenosyl-L-methionine + Patuletin <=> S-Adenosyl-homocysteine + H+ + 3,4',5,7-tetrahydroxy-3',6-dimethoxyflavone (rxn44561)
- S-Adenosyl-L-methionine + Patuletin <=> S-Adenosyl-homocysteine + Eupatolitin (rxn44991)